LY 117018
Homo sapiens, Comparative Toxicogenomics Database, MeSH C025430

LY 117018 results in decreased phosphorylation of protein:
- AKT1 (PMID 15876410)

LY 117018 binds to protein:
- ESR1 (PMID 10397250)

LY 117018 results in increased expression of mRNA:
- PTPN13 (PMID 15876410)

Interactions in context:
- LY 117018 inhibits the reaction [RBM17 protein results in decreased susceptibility to Mitoxantrone] (PMID 16061639)

Effects on cell and tissue processes:
- LY 117018 results in decreased cell population proliferation, in Mammary Glands, Human, Cell Line, Tumor (PMID 2846159)
